Equation: benzyl isothiocyanate = benzyl thiocyanate
Left side:
- benzyl isothiocyanate: CHEBI:17484; formula C8H7NS, charge 0; SMILES S=C=NCc1ccccc1
Right side:
- benzyl thiocyanate: CHEBI:16017; formula C8H7NS, charge 0; SMILES N#CSCc1ccccc1
Reaction SMILES (left to right): S=C=NCC1=CC=CC=C1>>N#CSCC1=CC=CC=C1
Status: approved, chemically balanced.

Literature: PMID:13997458

Enzyme classification: EC 5.99.1.1, thiocyanate isomerase
Cross-references: MetaCyc THIOCYANATE-ISOMERASE-RXN; KEGG R04010
Rhea entry RHEA:10004.
